# zinc finger and BTB domain-containing protein 8
KEGG ortholog K10495
Symbol: ZBTB8

## Functional classification
* KEGG Orthology (KO) > Brite Hierarchies > Protein families: genetic information processing > Transcription factors
* KEGG Orthology (KO) > Brite Hierarchies > Protein families: genetic information processing > Ubiquitin system
* Transcription factors > Eukaryotic type > Zinc finger > Cys2His2 BTB-ZF factors
* Ubiquitin system > Ubiquitin ligases (E3) > Multi subunit Ring-finger type E3 > Cul3 complex > Adoptor and target recognizing subunit (BTB)

## Genes in model organisms
* Homo sapiens (human): ZBTB8A, ZBTB8B
* Mus musculus (house mouse): Zbtb8b, Zbtb8a
* Rattus norvegicus (rat): Zbtb8a, Zbtb8b
* Danio rerio (zebrafish): zbtb8b, zbtb8a

## References
* Kim MK et al. Regulation of the cyclin-dependent kinase inhibitor 1A gene (CDKN1A) by the repressor BOZF1 through inhibition of p53 acetylation and transcription factor Sp1 binding. J Biol Chem 288:7053-64 (2013) PMID:23329847
